Organism: Oceanobacillus iheyensis (strain DSM 14371 / CIP 107618 / JCM 11309 / KCTC 3954 / HTE831)

Member: 2-succinyl-5-enolpyruvyl-6-hydroxy-3-cyclohexene-1-carboxylate synthase, gene menD (OB2325), UniProt Q8CZD8, EC 2.2.1.9
  isochorismate + 2-oxoglutarate + H(+) = 5-enolpyruvoyl-6-hydroxy-2-succinyl-cyclohex-3-ene-1-carboxylate + CO2 [RHEA:25593]
  Cofactors: Mg(2+), Mn(2+), thiamine diphosphate
  Evidence for the pathway: by sequence model
Member: 2-succinylbenzoate--CoA ligase, gene menE (OB2322), UniProt Q8ENZ7, EC 6.2.1.26
  2-succinylbenzoate + ATP + CoA = 2-succinylbenzoyl-CoA + AMP + diphosphate [RHEA:17009]
  Evidence for the pathway: by sequence model

Sub-pathway: menaquinol from 1,4-dihydroxy-2-naphthoate
Step 2 of 2: Demethylmenaquinone methyltransferase, gene menG (OB1789), UniProt Q8CWG0, EC 2.1.1.163
  a 2-demethylmenaquinol + S-adenosyl-L-methionine = a menaquinol + S-adenosyl-L-homocysteine + H(+) [RHEA:42640]
  Evidence for the pathway: by sequence model

Pathway: menaquinone biosynthesis (quinol/quinone metabolism) in Oceanobacillus iheyensis (strain DSM 14371 / CIP 107618 / JCM 11309 / KCTC 3954 / HTE831).
